One subsystem of iUMNK88_1353, a genome-scale metabolic model of Escherichia coli UMNK88: 14 reactions and 12 genes.

1. S-adenosylhomocysteine nucleosidase, EC 3.2.2.9
   S-Adenosyl-L-homocysteine + H2O -> Adenine + S-Ribosyl-L-homocysteine  (cytosol)
   Genes: mtnN [UMNK88_163]
   Rhea 17806, 17808; KEGG R00194; MetaNetX MNXR95625

2. S-ribosylhomocysteine cleavage enzyme, EC 4.4.1.21
   S-Ribosyl-L-homocysteine -> 4,5-dihydroxy-2,3-pentanedione + L-Homocysteine  (cytosol)
   Genes: UMNK88_3357
   Rhea 17754, 17753; KEGG R01291; MetaNetX MNXR104026

3. 4,5-dihydroxy-2,3-pentanedione cyclization (spontaneous)
   4,5-dihydroxy-2,3-pentanedione -> (2R,4S)-2-methyl-2,4-dihydroxydihydrofuran-3-one  (cytosol)
   Genes: none (spontaneous)
   Rhea 35157, 35158; MetaNetX MNXR97442

4. (2R,4S)-2-methyl-2,3,3,4-tetrahydroxytetrahydrofuran synthesis (spontaneous)
   H2O + (2R,4S)-2-methyl-2,4-dihydroxydihydrofuran-3-one -> (2R,4S)-2-methyl-2,3,3,4-tetrahydroxytetrahydrofuran  (cytosol)
   Genes: none (spontaneous)
   Rhea 35161, 35162; MetaNetX MNXR101756

5. 4,5-dihydroxy-2,3-pentanedione cyclization (spontaneous)
   4,5-dihydroxy-2,3-pentanedione -> H2O + 4-hydroxy-5-methyl-3(2H)-furanone  (cytosol)
   Genes: none (spontaneous)
   MetaNetX MNXR97441

6. Methionine synthase, EC 2.1.1.13
   5-Methyltetrahydrofolate + L-Homocysteine -> H+ + L-Methionine + 5,6,7,8-Tetrahydrofolate  (cytosol)
   Genes: metH [UMNK88_4864] or metE [UMNK88_4641]
   Rhea 11173, 11175; KEGG R00946; MetaNetX MNXR101481

7. Methionine adenosyltransferase, EC 2.5.1.6
   ATP + H2O + L-Methionine -> S-Adenosyl-L-methionine + Phosphate + Diphosphate  (cytosol)
   Genes: metK [UMNK88_3638]
   Rhea 21082, 21081; KEGG R00177; MetaNetX MNXR101407

8. Methionine oxidation (spontaneous)
   Hydrogen peroxide + L-Methionine -> H2O + L-Methionine Sulfoxide  (cytosol)
   Genes: none (spontaneous)
   MetaNetX MNXR101479

9. L-methionine-S-oxide reductase, EC 1.8.4.14, 1.8.4.13
   L-Methionine Sulfoxide + Reduced thioredoxin -> H2O + L-Methionine + Oxidized thioredoxin  (cytosol)
   Genes: (msrA [UMNK88_5167] and trx [UMNK88_3235]) or (msrA [UMNK88_5167] and trx [UMNK88_4590])
   KEGG R02025; MetaNetX MNXR101484

10. Methionine oxidation 2 (spontaneous)
   Hydrogen peroxide + L-Methionine -> H2O + L-methionine-R-sulfoxide  (cytosol)
   Genes: none (spontaneous)
   MetaNetX MNXR138590

11. L-methionine-R-sulfoxide reductase, EC 1.8.4.14
   L-methionine-R-sulfoxide + Reduced thioredoxin -> H2O + L-Methionine + Oxidized thioredoxin  (cytosol)
   Genes: (msrB [UMNK88_2243] and trx [UMNK88_3235]) or (msrB [UMNK88_2243] and trx [UMNK88_4590])
   KEGG R07608; MetaNetX MNXR138594

12. Homoserine O-succinyltransferase, EC 2.3.1.46
   L-Homoserine + Succinyl-CoA -> CoA + O-Succinyl-L-homoserine  (cytosol)
   Genes: metA [UMNK88_4857]
   Rhea 22010, 22011; KEGG R01777; MetaNetX MNXR100741

13. O-succinylhomoserine lyase (L-cysteine), EC 2.5.1.48
   L-Cysteine + O-Succinyl-L-homoserine -> L-Cystathionine + H+ + Succinate  (cytosol)
   Genes: metB [UMNK88_4777]
   Rhea 20398, 20399; KEGG R03260; MetaNetX MNXR104380

14. Cystathionine b-lyase, EC 4.4.1.8
   L-Cystathionine + H2O -> L-Homocysteine + Ammonium + Pyruvate  (cytosol)
   Genes: UMNK88_2081 or metC [UMNK88_3762]
   Rhea 13967, 13965; KEGG R01286; MetaNetX MNXR96469

Subsystem: Methionine Metabolism